Possible Homo sapiens genes, matched automatically to the figure's text: CD80, BTN3A3, EPHA4, CD47, CD44, SOX2, SRC, TAM
Possible Mus musculus genes, matched automatically to the figure's text: Cd80, Epha4, Cd47, Cd44, Sox2, Src

Caption: Juxtacrine mechanisms of interaction between cancer stem cells (CSCs) and tumor-associated macrophages (TAM). CSCs upregulate the enzyme hyaluronan synthase 2 (HAS2), which induces the formation of a layer of pericellular hyaluronan (HA) that facilitates their attachment to TAMs, via the CD44 receptor. Upon this interaction, TAMs produce the growth factor PDGF-BB, which enhances CSC self-renewal; moreover, it activates signaling pathways important for CSC maintenance (e.g.PI3K–4EBP1–SOX2). CSCs express CD90 and the receptor EphA4, which bind to CD11b and Ephrin, respectively. These interactions activate the Src/NFkB pathway, and together with the LSECtin and BTN3A3 they support and drive cancer stemness. Finally, CSCs downregulate MHC molecules and CD80, while upregulating PD-1L, CD47, B7-H3 to escape from the immune system recognition. This figure was made with Servier Medical Art templates, which are licensed under a Creative Commons Attribution 3.0. Unported License (https://smart.servier.com)
Paper: Macrophages and cancer stem cells: a malevolent alliance. Paola Allavena, et al. Mol Med. 2021;27:121. PMC8480058, F2
Pathway figure: Macrophages and cancer stem cells: a malevolent alliance
